Organism: Salmonella choleraesuis (strain SC-B67)

Sub-pathway: N-formimidoyl-L-glutamate from L-histidine
Step 1 of 3: Histidine ammonia-lyase, gene hutH (SCH_0789), UniProt Q57RG6, EC 4.3.1.3
  L-histidine = trans-urocanate + NH4(+) [RHEA:21232]
  Location: Cytoplasm
  Evidence for the pathway: by sequence model
Step 2 of 3: Urocanate hydratase, gene hutU (SCH_0788), UniProt Q57RG7, EC 4.2.1.49
  4-imidazolone-5-propanoate = trans-urocanate + H2O [RHEA:13101]
  Cofactors: NAD(+)
  Location: Cytoplasm
  Evidence for the pathway: by sequence model
Step 3 of 3: Imidazolonepropionase, gene hutI (SCH_0785), UniProt Q57RH0, EC 3.5.2.7
  4-imidazolone-5-propanoate + H2O = N-formimidoyl-L-glutamate [RHEA:23660]
  Cofactors: Zn(2+), Fe(3+)
  Location: Cytoplasm
  Function: Catalyzes the hydrolytic cleavage of the carbon-nitrogen bond in imidazolone-5-propanoate to yield N-formimidoyl-L-glutamate. It is the third step in the universal histidine degradation pathway.
  Evidence for the pathway: by sequence model

Sub-pathway: L-glutamate from N-formimidoyl-L-glutamate (hydrolase route)
Step 1 of 1: Formimidoylglutamase, gene hutG (SCH_0786), UniProt Q57RG9, EC 3.5.3.8
  N-formimidoyl-L-glutamate + H2O = formamide + L-glutamate [RHEA:22492]
  Cofactors: Mn(2+)
  Function: Catalyzes the conversion of N-formimidoyl-L-glutamate to L-glutamate and formamide.
  Evidence for the pathway: by sequence model

Pathway: L-histidine degradation into L-glutamate (amino-acid degradation) in Salmonella choleraesuis (strain SC-B67).
